# Diencephalic-mesencephalic junction dysplasia syndrome
KEGG disease H02487
Category: Congenital malformation

Diencephalic-mesencephalic junction dysplasia syndrome (DMJDS) is a novel autosomal recessive brain malformation. DMJDS is associated with a characteristic butterfly-shaped contour of the midbrain on axial sections on MRI. Patients displayed severe cognitive impairment, post-natal progressive microcephaly, axial hypotonia, spastic quadriparesis and seizures. A few genes that cause DMJDS have been identified.

Genes:
* (DMJDS1) PCDH12 (protocadherin 12)
* (DMJDS2) GSX2 (GS homeobox 2)

Classification:
* Human diseases in ICD-11 classification > 20 Developmental anomalies > Multiple developmental anomalies or syndromes > LD20  Syndromes with central nervous system anomalies as a major feature

Cross-references:
* ICD-11: LD20.Y
* OMIM: 251280 618646

References:
* Zaki MS et al. Diencephalic-mesencephalic junction dysplasia: a novel recessive brain malformation. Brain 135:2416-27 (2012) doi:10.1093/brain/aws162
* De Mori R et al. Agenesis of the putamen and globus pallidus caused by recessive mutations in the homeobox gene GSX2. Brain 142:2965-2978 (2019) doi:10.1093/brain/awz247
